EC 3.1.3.67: phosphatidylinositol-3,4,5-trisphosphate 3-phosphatase (BRENDA) (part 3 of 3)
Reaction: 1-phosphatidyl-1D-myo-inositol 3,4,5-trisphosphate + H2O = 1-phosphatidyl-1D-myo-inositol 4,5-bisphosphate + phosphate

Shenker, B.J.; Walker, L.P.; Zekavat, A.; Boesze-Battaglia, K. Lymphoid susceptibility to the Aggregatibacter actinomycetemcomitans cytolethal distending toxin is dependent upon baseline levels of the signaling lipid, phosphatidylinositol-3,4,5-triphosphate (2016), Mol. Oral Microbiol., 31, 33-42 .
Organisms: Aggregatibacter actinomycetemcomitans
Protein: cdtB (Q9S676) (subunit CtdB)
Function: physiological function the baseline level of phosphatidylinositol-3,4,5-triphosphate influences cell susceptibility to the toxic effects of Aggregatibacter actinomycetemcomitans cytolethal distending toxin Cdt. Jurkat cells with known defects in phosphatidylinositol-3,4,5-triphosphate degradative enzymes, PTEN and SHIP1, contain high baseline levels of PIP3, pAkt, and pGSK3b, and also exhibit high sensitivity to Cdt-HUT78 cells, with no known defects in this pathway, contain low levels of PIP3, pAkt, and pGSK3b and exhibit reduced susceptibility to Cdt. Jurkat and HUT78 cells bind toxin at comparable levels and internalize relatively equal amounts of active subunit CdtB Aggregatibacter actinomycetemcomitans

Keum, D.; Kruse, M.; Kim, D.I.; Hille, B.; Suh, B.C. Phosphoinositide 5- and 3-phosphatase activities of a voltage-sensing phosphatase in living cells show identical voltage dependence (2016), Proc. Natl. Acad. Sci. USA, 113, E3686-E3695 .
Organisms: Danio rerio
Protein: B3IUN7
Substrates and products: quantitatition of voltagedependent 5- and 3-phosphatase subreactions against endogenous substrates. 3-Phosphatase activity against phosphatidylinositol 3,4,5-trisphosphate, reaction of EC 3.1.3.67, is 55fold slower than 5-phosphatase activity against phosphatidylinositol 4,5-bisphosphate, reaction of EC 3.1.3.36; phosphatidylinositol 3,4,5-trisphosphate + H2O -> phosphatidylinositol 4,5-bisphosphate + phosphate; phosphatidylinositol 4,5-bisphosphate + H2O -> phosphatidylinositol 4-phosphate + phosphate
Names used: Voltage-sensing phosphoinositide phosphatase; VSP

Csolle, M.P.; Ooms, L.M.; Papa, A.; Mitchell, C.A. PTEN and other PtdIns(3,4,5)P3 lipid phosphatases in breast cancer (2020), Int. J. Mol. Sci., 21, 9189.
Organisms: Mus musculus
Protein: Pten (O08586)
Natural substrates and products: 1-phosphatidyl-1D-myo-inositol 3,4,5-trisphosphate + H2O -> 1-phosphatidyl-1D-myo-inositol 4,5-bisphosphate + phosphate
Substrates and products: phosphatidylinositol 3,4-bisphosphate + H2O -> phosphatidylinositol 4-phosphate + phosphate; phosphatidylinositol 3,4-bisphosphate + H2O -> phosphatidylinositol 3-phosphate + phosphate
Function: malfunction (PTEN deficiency causes tumorigenesis in an AKT-dependent manner, involving the differential activation of distinct AKT isoforms. Complete loss of Pten expression in mice (Pten-null mice) results in severe developmental defects and is embryonically lethal. Heterozygous loss of Pten (Pten+/- mice) generates viable mice however, by five months of age, they begin developing de novo tumours in multiple tissues including in the prostate, colon, adrenal and mammary glands. Mammary epithelial cell-specific deletion of Pten results in precocious lobulo-alveolar development, excessive ductal branching, high frequency of mammary tumour formation. PTEN is one of the most frequently mutated tumour suppressor genes in human cancer. PTEN somatic mutations are detected in a number of cancers including glioblastoma, melanoma, breast, endometrial and prostate cancers. Germline PTEN mutations occur in individuals diagnosed with PTEN hamartoma tumour syndrome (PHTS), a genetic condition associated with increased risk of developing breast and thyroid tumours, as well as skin and brain hamartoma. Loss of PTEN activity can occur via post-translational modifications, which can affect PTEN protein stability and/or cellular localisation. PTEN is lost in approximately 40% of breast cancers and its inactivation is generally associated with worse clinical outcomes and reduced response to targeted therapies); metabolism (negatively regulates PI3K/AKT signalling by dephosphorylating PtdIns(3,4,5)P3 to form PtdIns(4,5)P2); physiological function (tumour suppressor in breast cancer)
Localisation: endoplasmic reticulum; membrane (mitochondrial-associated); nucleus; plasma membrane

He, Y.; Jiang, S.; Mao, C.; Zheng, H.; Cao, B.; Zhang, Z.; Zhao, J.; Zeng, Y.; Mao, X. The deubiquitinase USP10 restores PTEN activity and inhibits non-small cell lung cancer cell proliferation (2021), J. Biol. Chem., 297, 101088.
Organisms: Homo sapiens
Protein: PTEN (P60484)
Function: drug target (PTEN may be a potential drug target for cancer treatment. PTEN is inactivated by tripartite motif containing 25(TRIM25)-mediated K63-linked polyubiquitination. The deubiquitinase USP10 activates PTEN by preventing its K63-linked polyubiquitination mediated by TRIM25 and suppresses the AKT/mammalian target of rapamycin signaling pathway, thereby inhibiting non-small cell lung cancer (NSCLC) proliferation); malfunction (PTEN is inactivated by tripartite motif containing 25(TRIM25)-mediated K63-linked polyubiquitination. The deubiquitinase USP10 restores PTEN activity and inhibits non-small cell lung cancer cell proliferation); physiological function (the PTEN protein is a key player in tumorigenesis of non-small cell lung cancer (NSCLC))
Source tissue: non-small cell lung cancer cell
Names used: PTEN

Mondin, V.E.; Ben El Kadhi, K.; Cauvin, C.; Jackson-Crawford, A.; Belanger, E.; Decelle, B.; Salomon, R.; Lowe, M.; Echard, A.; Carreno, S. PTEN reduces endosomal PtdIns(4,5)P2 in a phosphatase-independent manner via a PLC pathway (2019), J. Cell Biol., 218, 2198-2214.
Organisms: Drosophila melanogaster
Natural substrates and products: 1-phosphatidyl-1D-myo-inositol 3,4,5-trisphosphate + H2O -> 1-phosphatidyl-1D-myo-inositol 4,5-bisphosphate + phosphate
Function: metabolism (the enzyme (PTEN) reduces endosomal PtdIns(4,5)P2 in a phosphatase-independent manner via a phospholipase C pathway)
Localisation: endosome
Source tissue: S2 cell
Names used: PTEN

Liu, J.; Pan, Y.; Liu, Y.; Wei, W.; Hu, X.; Xin, W.; Chen, N. The regulation of PTEN novel insights into functions as cancer biomarkers and therapeutic targets (2023), J. Cell. Physiol., 238, 1693-1715.
Organisms: Homo sapiens, Mus musculus
Protein: PTEN (P60484) [Homo sapiens]; Pten (O08586) [Mus musculus]
Function: drug target (the enzyme (PTEN) is a promising cancer biomarker and therapeutic target) [Homo sapiens, Mus musculus]; malfunction (PTEN mutations and PTEN loss are crucial factors in tumor proliferation and metastasis) [Homo sapiens, Mus musculus]; physiological function (the enzyme (PTEN) blocks phosphoinositide 3-kinases (PI3K)-protein kinase B-mammalian target of rapamycin signaling pathway by dephosphorylating phosphatidylinositol (PI)-3,4,5-triphosphate to PI-4,5-bisphosphate thus counteracting PI3K function) [Homo sapiens, Mus musculus]; physiological function (the enzyme (PTEN) is involved in multiple cellular processes such as cell polarity and migration, growth and metabolism, cell cycle progression and stem cell renewal, and cell architecture and environment) [Homo sapiens]; physiological function (the enzyme (PTEN) is involved in multiple cellular processes such as cell polarity and migration, growth and metabolism, cell cycle progression and stem cell renewal, and cell architecture and environment. PTEN is required for tumor protein 53 mediated apoptosis in immortalized mouse embryonic fibroblasts) [Mus musculus]
Expression: down-regulated (factors for downregulation of PTEN expression: SNAIL (via competing with p53 for binding to the PTEN promoter), HES-1 (via activating the AKT/GSK3beta pathway), BmI-1 (via binding to the PTEN locus). EVI-1 binds directly to the PTEN promoter via binding to selected polycomb-group proteins recruiting polycomb repressive complexes and by an epigenetic mechanism. The Ras/Raf/MEK/ERK pathway suppresses the transcription of PTEN through c-Jun. Nuclear factor kappa B (NF-kappaB) inhibits the expression of PTEN by sequestering the transcriptional coactivator CBP/p300. PTEN transcription is downregulated by growth factor-beta (TGF-beta). Insertion region 1 homolog (BMI-1) binds to the PTEN locus and inhibits the expression of PTEN) [Homo sapiens, Mus musculus]; up-regulated (factors for upregulation of PTEN expression: human sprout homolog 2 (SPRY2), activating transcription factor 2 (ATF2), PPAR-gamma, lovastatin, rosiglitazone, Tp53, Egr-1) [Homo sapiens]; up-regulated (factors for upregulation of PTEN expression: sprout homolog 2 (SPRY2), activating transcription factor 2 (ATF2), PPAR-gamma, lovastatin, rosiglitazone, Tp53, Egr-1) [Mus musculus]
Localisation: nucleus [Homo sapiens, Mus musculus]
Post-translational modification: acetylation (lysine acetylation regulates PTEN. The association of PTEN with the acetyltransferase PCAF (p300/CBP-associated factor) causes the acetylation of Lys125 and 128 in the PTEN catalytic domain, thereby inhibiting the activity of PTEN) [Homo sapiens, Mus musculus]; methylation (the methylation of PTEN with protein arginine methyltransferase 6 (PRMT6) methylating R159 is necessary for PTEN to function as a lipid phosphatase) [Homo sapiens, Mus musculus]; phosphoprotein (the 33 amino acids at the end of PTEN COOH play a role in maintaining the stability of the PTEN protein. PTEN can be regulated by C-terminal phosphorylation. Two threonine residues at codons 382 and 383 in this COOH-terminal region might serve as PTEN phosphorylation targets) [Homo sapiens, Mus musculus]; sumoylation (several lysine residues in PTEN can be modified by SUMO1 and SUMO2/3 polypeptides) [Homo sapiens, Mus musculus]; ubiquitination (important posttranslational modification to regulate PTEN action) [Homo sapiens, Mus musculus]
Names used: PTEN [Homo sapiens, Mus musculus]

John, L.H.; Naughton, F.B.; Sansom, M.S.P.; Larsen, A.H. The role of C2 domains in two different phosphatases PTEN and SHIP2 (2023), Membranes (Basel), 13, 408.
Organisms: Homo sapiens
Protein: PTEN (P60484)
Function: the C2 domain of PTEN participates significantly in membrane binding and is important for the positioning of the active site in the Ptase domain towards the lipid substrate
Names used: PTEN

Viennet, T.; Rodriguez Ospina, S.; Lu, Y.; Cui, A.; Arthanari, H.; Dempsey, D.R. Chemical and structural approaches to investigate PTEN function and regulation (2023), Methods Enzymol., 682, 289-318.
Organisms: Homo sapiens
Protein: PTEN (P60484)
Function: discussion of methods that are used to interrogate the function and regulation of PTEN; production of semi-synthetic PTENs for protein X-ray crystallography
Cloning: Sf21/baculovirus expression system
Names used: PTEN